Reaction: D-tryptophan + a tRNATrp = a D-tryptophanyl-[tRNATrp] + H2O
Not balanced or not checked.
Compounds:
- D-tryptophan (MNXM1373; chebi:57719), C11H12N2O2, charge 0, SMILES [NH3+][C@H](CC1=CNC2=C1C=CC=C2)C(=O)[O-]
- a tRNATrp (MNXM90755; metacycM:TRP-tRNAs), C28H34N11O21P3*, charge -3, SMILES [*]OP(=O)([O-])OC[C@H]1O[C@@H](N2C=CC(N)=NC2=O)[C@H](O)[C@@H]1OP(=O)([O-])OC[C@H]1O[C@@H](N2C=CC(N)=NC2=O)[C@H](O)[C@@H]1OP(=O)([O-])OC[C@H]1O[C@@H](N2C=NC3=C(N)N=CN=C32)[C@H](O)[C@@H]1O
- a D-tryptophanyl-[tRNATrp] (MNXM743856; metacycM:D-Tryptophanyl-tRNA-Trp), C39H45N13O22P3*, charge -2, SMILES [*]OP(=O)([O-])OC[C@H]1O[C@@H](N2C=CC(N)=NC2=O)[C@H](O)[C@@H]1OP(=O)([O-])OC[C@H]1O[C@@H](N2C=CC(N)=NC2=O)[C@H](O)[C@@H]1OP(=O)([O-])OC[C@H]1O[C@@H](N2C=NC3=C(N)N=CN=C32)[C@H](OC(=O)[C@H]([NH3+])CC2=CNC3=C2C=CC=C3)[C@@H]1O
- H2O (WATER; mnx:WATER), H2O, charge 0, SMILES [H]O[H]

The same reaction in each source database:
- MetaCyc: a D-tryptophanyl-[tRNATrp] + H2O => D-tryptophan + a tRNATrp + H+

Names: D-aminoacyl-tRNA deacylase
EC numbers: 3.1.1.96 (D-aminoacyl-tRNA deacylase)
Source identifiers: MetaCyc RXN-19729
MetaNetX MNXR164437
